MNXR192437: ATP:D-galactose 1-phosphotransferase

Reaction: D-galactose + ATP = alpha-D-galactose 1-phosphate + H(+) + ADP
Mass and charge balanced.
Compounds:
- D-galactose (MNXM1108176; chebi:4139), C6H12O6, charge 0, SMILES OC[C@H]1OC(O)[C@H](O)[C@@H](O)[C@H]1O
- ATP (MNXM3; chebi:30616), C10H12N5O13P3, charge -4, SMILES NC1=NC=NC2=C1N=CN2[C@@H]1O[C@H](COP(=O)([O-])OP(=O)([O-])OP(=O)([O-])[O-])[C@@H](O)[C@H]1O
- alpha-D-galactose 1-phosphate (MNXM1364213; chebi:58336), C6H11O9P, charge -2, SMILES O=P([O-])([O-])O[C@H]1O[C@H](CO)[C@H](O)[C@H](O)[C@H]1O
- H(+) (MNXM1; mnx:PROTON), H, charge 1, SMILES [H+]
- ADP (MNXM40333; chebi:456216), C10H12N5O10P2, charge -3, SMILES NC1=NC=NC2=C1N=CN2[C@@H]1O[C@H](COP(=O)([O-])OP(=O)([O-])[O-])[C@@H](O)[C@H]1O
EC numbers: 2.7.1.6 (galactokinase)

The same reaction in each source database:
- SABIO-RK 1354: ATP + D-Galactose = ADP + alpha-D-Galactose 1-phosphate
- ModelSEED rxn00808 (ATP:D-galactose 1-phosphotransferase; R01092; galactokinase): ATP + Galactose = ADP + H+ + D-Galactose 1-phosphate
- ModelSEED rxn34770 (galactokinase, chloroplast; ATP:D-galactose 1-phosphotransferase; R_GALKh; galactokinase): ATP + Galactose = ADP + H+ + D-Galactose 1-phosphate
